Lysine biosynthesis in Levilactobacillus brevis
Subsystem of Ankrah2021 - Genome scale metabolic model of Drosophila gut microbe Lactobacillus brevis (BioModels MODEL2002040005), a genome-scale metabolic model of Levilactobacillus brevis. It holds 4 reactions and 4 genes.

- H2O + Succinyl-CoA + 2,3,4,5-Tetrahydrodipicolinate => CoA + N-Succinyl-2-L-amino-6-oxoheptanedioate in the cytoplasm. Tetrahydrodipicolinate succinylase (EC 2.3.1.117), encoded by LbDm2_1225.
- H2O + N-Succinyl-LL-2,6-diaminoheptanedioate => LL-2,6-Diaminoheptanedioate + Succinate in the cytoplasm. Succinyl-diaminopimelate desuccinylase (EC 3.5.1.18), encoded by LbDm2_1076 or LbDm2_0227.
- Acetyl-CoA + H2O + 2,3,4,5-Tetrahydrodipicolinate <=> N-Acetyl-L-2-amino-6-oxopimelate + CoA in the cytoplasm. APAT (EC 2.3.1.89), encoded by LbDm2_1225.
- 2-Oxoglutarate + N6-Acetyl-LL-2,6-diaminoheptanedioate + H+ <=> N-Acetyl-L-2-amino-6-oxopimelate + L-Glutamate in the cytoplasm. Acetyldiaminopimelate transaminase, encoded by non-geneassociatedreaction.

Genes: LbDm2_1225, LbDm2_1076, LbDm2_0227, non-geneassociatedreaction